A logical model


Species
- CSF2: levels 0-1; fixed. Granulocyte-macrophage colony-stimulating factor [1] CSF2 stimulates the growth and differentiation of hematopoietic precursor cells from various lineages, including granulocytes, macrophages, eosinophils and erythrocytes.  In 1994, Sallusto and Lazavecchia reported an in vitro protocol enabling the differentiation of human monocyte into dendritic cells  (moDC), in the presence of granulocyte macrophage colony stimulating factor (CSF2) and interleukin 4 (IL4) [2].
- IL4: levels 0-1; fixed. Interleukin-4 [1] IL4 participates in several B cell activation process. It induces the expression of class II MHC molecules in resting B  cells.  In 1994, Sallusto and Lazavecchia reported an in vitro protocol enabling the differentiation of human monocyte into dendritic cells  (moDC), in the presence of granulocyte macrophage colony stimulating factor (CSF2) and interleukin 4 (IL4) [2].
- CSF2R: levels 0-1. Granulocyte-macrophage colony-stimulating factor receptor [1]. Low affinity receptor for granulocyte-macrophage colony-stimulating factor.  Upon CSF2 binding, CSF2R induces the proliferation, differentiation, and functional activation of hematopoietic cells [1].  GM-CSFR contains two distinct subunits, a  specific-chain (GM CSFR; CD116) and a common chain, which is shared between the GM CSFR, the IL3 receptor, and the IL5 receptor. Signaling is initiated by the cytoplasmic tyrosine kinasejanus kinase 2 (JAK2), which then acts on various downstream proteins [2].
- IL4R: levels 0-1. Receptor for both interleukin 4, activating the JAK (1,3)-STAT (3,6) pathway [1].  Upon binding of  IL4,  the activation of the JAK-STAT pathway, enables the development of immature DCs [2].
- AhR: levels 0-1. Aryl hydrocarbon receptor [1] Ligand-activated transcription factor that enables cells to adapt to changing conditions by sensing compounds from the environment, diet, microbiome and cellular metabolism, and which plays important roles in development, immunity and cancer. Whereas ERK inhibition upregulated AhR dependent transcriptionin in vitro generated monocyte derived cells (moDCs and Macrophages) [2]
- AP1: levels 0-1. Transcription factor AP-1. Transcription factor that recognizes and binds to the enhancer heptamer motif 5'-TGA[CG]TCA-3' [1].  Macrophage specific H3K4me1 regions were characterized by a distinct motif composition, including GT box, an AP1 like motif, an E box element, the consensus PU.1 motif, a composite CEBP_bZIP element, and a NFKB motif [2].
- ATF1: levels 0-1. Cyclic AMP-dependent transcription factor ATF-1 [1].  ATF1 binds the cAMP response element (CRE) present in many viral and cellular promoters. Binds to the Tax-responsive element (TRE) of HTLV-I [1].  Using matrix-scan, we predicted STAT6  binding sites in the regulatory region, annotated with chromHMM in this study, of the ATF1 coding gene.
- BATF3: levels 0-1. Basic leucine zipper transcriptional factor ATF-like 3 [1] AP-1 family transcription factor that controls the differentiation of CD8+ thymic conventional dendritic cells in the immune system. KLF4 and BATF3 serve as critical transcription factors downstream of IRF8 to induce the differentiation of monocytes and DCs, respectively [2] Using matrix-scan, we predicted binding of USF1, and IRF8 in the regulatory region, annotated with chromHMM in this study, of the BATF3 coding gene.
- CEBPa: levels 0-1. CCAAT/enhancer-binding protein alpha [1], expressed in myeloid progenetors [2] .  IRF8 blocks the activity of CEBPa to suppress the neutrophil differentiation program [3].  CEBP transcription factors, and CEBPb in particular, have long been implicated in the regulation of monocyte macrophage differentiation, whereas CEBPa appears to be more important for the maturation of granulocytes. STAT5-mediated downregulation  [4]. Using matrix-scan, we predicted binding sites for CEBBa, FOXO1, and PU.1 in the regulatory region, annotated with chromHMM in this study, of the CEBPa gene.
- CEBPb: levels 0-1. CCAAT/enhancer-binding protein beta [1].  CEBP transcription factors, and CEBPb in particular, have long been implicated in the regulation of monocyte macrophage differentiation, whereas CEBPa appears to be more important for the maturation of granulocytes. Macrophage specific H3K4me1 regions were characterized by a distinct motif composition, including GT box, an AP1 like motif, an E box element, the consensus PU.1 motif, a composite CEBP_bZIP element, and a NFKB motif [2] C/EBPbeta almost always binds at C/EBPa binding sites and can rescue the formation of granulocytes in C/EBPalpha deficien
- FOS: levels 0-1. Proto-oncogene c-Fos [1]. Nuclear phosphoprotein which to gether with JUN forms AP-1 complex.  Activated ERK in turn stabilizes c-Fos [2].
- cMYC: levels 0-1. Myc proto-oncogene protein [1].  Transcription factor that binds DNA in a non-specific manner, but also specifically recognizes the core sequence 5'-CAC[GA]TG-3'.  Myc ctivates the transcription of growth-related genes.  U0126 treatment significantly reduced the expression of wellknown targets of ERK (FOS, MYC, DUSP6) [2].
- CREB: levels 0-1. Cyclic AMP-responsive element-binding protein 1. Phosphorylation-dependent transcription factor that stimulates transcription upon binding to the DNA cAMP response element (CRE), a sequence present in many viral and cellular promoters.  It has been reported that the phosphorylation of CREB is mediated by p38 and by ERK-1/2 [2].
- ELK4: levels 0-1. ETS domain-containing protein Elk-4 [1].  Rlk-4 is Involved in both transcriptional activation and repression.  Interaction with SIRT7 leads to recruitment and stabilization of SIRT7 at promoters, followed by deacetylation of histone H3 at 'Lys-18' (H3K18Ac) and subsequent transcriptional repression [1].  The expression of ELK4 is upregulated during human monocytic differentiation in vitro[2].
- FOXO1: levels 0-1. Forkhead box protein O1. Transcription factor that is the main target of insulin signaling and regulates metabolic homeostasis in response to oxidative stress [1].   Activated PKB regulates many targets, including the FOXO transcription factors, the TSC1 TSC2 complex, and the mTOR complex 1 (mTORC1) [2].  Using matrix-scan, we predicted binding sites for KLF4, and PU.1 in the regulatory region, annotated with chromHMM in this study, of the FOXO1 coding gene.
- IRF4: levels 0-1. Interferon regulatory factor 4 [1].  Transcriptional activator. Binds to the interferon-stimulated response element (ISRE) of the MHC class I promoter. Binds the immunoglobulin lambda light chain enhancer, together with PU.1 [1].  DCs were found to express IRF4 mRNA and protein constitutively, and STAT and NFkB transcription factors play an important role inregulating IRF4 expression in DCs [2,3]. The promoter of IRF4, a gene involved in subset-specific DC development, also contains several putative NF-kB binding sites [4].  Using matrix-scan, we predicted binding sites for AHR, IRF4 [2], PU.1
- IRF8: levels 0-1. Interferon regulatory factor 8. Transcription factor that specifically binds to the upstream regulatory region of type I interferon (IFN) and IFN-inducible MHC class I genes (the interferon consensus sequence (ICS) [1].   The differentiation of MO in vitro culture systems is multifaceted, integrating time-dependent signals delivered by GM-CSF and IL-4 and orchestrated by NCOR2 [2]. Introduction of KLF4 into an Irf8(-/-) myeloid progenitor cell line induced a subset of IRF8 target genes and caused partial monocyte differentiation [3].  Using matrix-scan, we predicted binding sites for KLF4, and
- KLF4: levels 0-1. Krueppel-like factor 4 [1] KLF4 binds the 5'-CACCC-3' core sequence. PU.1 induced the KLF4 promoter 15 fold [2] KLF4 and BATF3 serve as critical transcription factors downstream of IRF8 to induce the differentiation of monocytes and DCs, respectively [3,4].  Using matrix-scan, we predicted binding sites for AP1, NR4A1, and STAT5 in the regulatory region, annotated with chromHMM in this study, of the KLF4 gene.
- MAFB: levels 0-1. Transcription factor MafB [1]. Acts as a transcriptional activator or repressor. Plays a pivotal role in regulating lineage-specific hematopoiesis by repressing ETS1-mediated transcription of erythroid-specific genes in myeloid cells [1].  Pu.1 in monocytes favors DC development at the expense of a macrophage fate by directly inhibiting expression of the macrophage factor, MafB, suggesting that Pu.1 could be an important decision factor between DC and macrophage commitment [2]. MafB gene silencing improved the differentiation potential of CD14+ cells into mDCs, increasing the percentage of mDC
- NFKB1_RelA: levels 0-1. Nuclear factor NF-kappa-B p105 subunit [1].  NFkB  complexes are formed by  Rel like domain containing proteins RELA/p65, RELB, NFKB1/p105, NFKB1/p50, REL or NFKB2/p52. The heterodimeric p65-p50 complex appears to be most abundant.  NFkB activation is achieved through the IKK complex, which phosphorylates IkB [2, 3].
- NFKB2: levels 0-1. Nuclear factor NF-kappa-B p100 subunit.  NF-kappa-B is a pleiotropic transcription factor present in almost all cell types and is the endpoint of a series of signal transduction events that are initiated by a vast array of stimuli related to many biological processes such as inflammation, immunity, differentiation, cell growth, tumorigenesis and apoptosis [1].  GM CSF induced activation of STAT5 and canonical NFkB transcription factors increases the intrinsic immunogenicity of the DCs generated. STAT5-mediated downregulation of PU.1 and C/EBP. STAT5 activates NFKB2 by phosphorylation [2].
- NR4A1: levels 0-1. Nuclear receptor subfamily 4 group A member 1 [1,2].    One of the main roles of Nr4a1 is related to its requirement in the differentiation of the Ly6Clo monocytes, which continually survey the blood vessel lumen. In the absence of Nr4a1, this specific population of monocytes is arrested in the bone marrow, as shown in studies of Nr4a1−/− mice [3].
- PRDM1: levels 0-1. PR domain zinc finger protein 1 [1].  Transcription factor that mediates a transcriptional program in various innate and adaptive immune tissue-resident lymphocyte T cell types such as tissue-resident memory T (Trm), natural killer (trNK) and natural killer T (NKT) cells and negatively regulates gene expression of proteins that promote the egress of tissue-resident T-cell populations from non-lymphoid organs.  PRDM1 silencing significantly decreased moDC differentiation, while increasingthe proportion of moMacs [2]. Using matrix-scan, we predicted binding of IRF4 and KLF4 in the promoter regio
- PU1: levels 0-2. Transcription factor PU.1 [1].  PU.1 binds to the PU-box, a purine-rich DNA sequence (5'-GAGGAA-3') that can act as a lymphoid-specific enhancer. This protein is a transcriptional activator is involved in the differentiation or activation of macrophages or B-cells [2].  PU.1 is necessary for all DC development because Sfpi1 homozygotic mutant neonates lacked thymic DCs and were unable to generate DCs in vitro in response to GMCSF [3]. An alternative mechanism may involve STAT6 [4].
- STAT3: levels 0-2. Signal transducer and transcription activator that mediates cellular responses to interleukins, KITLG/SCF, LEP and other growth factors [1]. SOCS proteins are themselves encoded by STAT target genes and thus provide a transcription dependent negative feedback mechanism [3]. lncDC bound directly to STAT3 in the cytoplasm, which promoted STAT3 phosphorylation on tyrosine705 by preventing STAT3 binding to and dephosphorylation by SHP1 [2,4].
- STAT5: levels 0-1. Signal transducer and activator of transcription 5A. Carries out a dual function: signal transduction and activation of transcription [1].   Of the signaling proteins contributing to GM CSF driven DC development, JAK2 activated STAT5 is the clearest regulator of differentiation [2].
- STAT6: levels 0-1. Signal transducer and activator of transcription 6. Carries out a dual function: signal transduction and activation of transcription. Involved in IL4/interleukin-4 and IL3/interleukin-3-mediated signaling [1].  The IL4 receptor (IL4R) signals the activation of the JAK3-STAT6 pathway through its common gamma chain, which leads to the development of immature DCs [2,3,4].
- USF1: levels 0-1. Upstream stimulatory factor 1. Transcription factor that binds to a symmetrical DNA sequence (E-boxes) (5'-CACGTG-3') that is found in a variety of viral and cellular promoters [1].  Involvement of USF in myeloid cell differentiation[2].  Using matrix-scan, we predicted binding sites for KLF4, and PU.1 in the regulatory region, annotated with chromHMM in this study, of the USF1 gene.
- NCOR2: levels 0-1. Nuclear receptor corepressor 2 [1].  Mediates the transcriptional repression activity of some nuclear receptors by promoting chromatin condensation, thus preventing access of the basal transcription [1]. Using matrix-scan, we predicted binding sites for AHR, IRF4, and STAT6 in the regulatory region, annotated with chromHMM in this study, of the NCOR2 gene.  NCOR2 was identified as a key transcriptional hub linked to IL4 dependent differentiation of MOs [2].
- JAK2: levels 0-1. Tyrosine-protein kinase JAK2 [1].  Non-receptor tyrosine kinase involved in various processes such as cell growth, development, differentiation or histone modifications. JAK2 mediates  signaling events essential for both innate and adaptive immunity [1]. Src kinases are recruited to BetaC by their SH2 domains that interact with phosphorylated Y612, Y695, and Y750 [2].  The STATs are primarily phosphorylated by JAK2. PTP1B recognizes TYK2 on JAK2, but noton  JAK1, and can modulate signaling responses to IFNgamma and IFNalfa [3].
- Src: levels 0-1. Proto-oncogene tyrosine-protein kinase Src [1].  Non-receptor protein tyrosine kinase activated following engagement of many different classes of cellular receptors including immune response receptors, integrins and other adhesion receptors, receptor protein tyrosine kinases, G protein-coupled receptors as well as cytokine receptors [1].  Src kinases are recruited to BetaC by their SH2 domains that interact with phosphorylated Y612, Y695, and Y750. The STATs are primarily phosphorylated by JAK2, butalso by Src kinases [2].
- PI3K: levels 0-1. Phosphatidylinositol 4,5-bisphosphate 3-kinase catalytic subunit gamma isoform [1].  PI3K phosphorylates PtdIns(4,5)P2 (Phosphatidylinositol 4,5 bisphosphate) to generate phosphatidylinositol 3,4,5 trisphosphate (PIP3) [1].    Activity of PI3K is promoted by JAK2 mediated phosphorylation of p85 [2].
- PIP3: levels 0-1. Phosphatidylinositol (3,4,5) trisphosphate [1]. PIP3 is the product of the phosphorylation of phosphatidylinositol (4,5) bisphosphate (PIP2) by  class I phosphoinositide 3 kinases (PI3K).  It is a phospholipid that resides on the plasma membrane [1].  PI3K functions mainly through the generation of PIP3, an activity counteracted by phosphatases PTEN and SHIP [2].
- AKT: levels 0-1. RAC-alpha serine/threonine-protein kinase [1].  There are three closely related serine/threonine-protein kinases (AKT1, AKT2 and AKT3), which regulate  metabolism, proliferation, cell survival, growth and angiogenesis.  PIP3 acts as a second messenger, regulating a large variety of downstream targets, including the protein kinase B (PKB; also called AKT) [2].
- PTEN: levels 0-1. Phosphatidylinositol 3,4,5 trisphosphate 3 phosphatase and dual-specificity protein phosphatase PTEN [1].  PTEN acts as a dual specificity protein phosphatase, dephosphorylating tyrosine, serine and threonine phosphorylated proteins. It is activated by MEK1 [2] A ternary complex between MEK1, MAGI1 and PTEN mediates the translocation of PTEN to the membrane and thereby regulates the concentration of PIP3 and AKT activation. Both MEK1 and MAGI1 are necessary for complex formation, and PTEN will not bind to one component if the other is missing [3].
- MEK1: levels 0-1. Dual specificity mitogen-activated protein kinase kinase 1 (MAP2K1 or MEK1) [1] Phosphorylation of MEK1 T292 relays a negative feedback within the ERK pathway and initiates the deactivation of the PIP3 AKT pathway through the membrane localization of MAGI PTEN, acting as a temporal switch for both cascades.  ERK regulates the binding of MEK1 to WW domain containing proteins and may negatively affect survival by promoting the membrane recruitment of PTEN in the context of the MEK1/MAGI1/PTEN complex [2].
- MAGI1: levels 0-1. Membrane associated guanylate kinase, WW and PDZ domain containing protein 1 [1]. MAGI1 presumably plays a role as scaffolding protein at cell-cell junctions and regulates acid-induced ASIC3 currents by modulating its expression at the cell surface [1]. MEK1 is essential for the formation of a complex containing MAGI1 and PTEN and for their membrane translocation upon growth factor stimulation. Mutation of the WW domains of MAGI1, in particular of WW2, strongly reduced MEK1 binding by a WW MAGI1 fragment or by full length MAGI1. A ternary complex involving MEK1, MAGI1, and PTEN, mediates the t
- CLIP1: levels 0-1. CAP-Gly domain-containing linker protein 1 [1,2]. Binds to the plus end of microtubules and regulates the dynamics of the microtubule cytoskeleton. Promotes microtubule growth and microtubule bundling. Links cytoplasmic vesicles to microtubules and thereby plays an important role in intracellular vesicle trafficking. Plays a role macropinocytosis and endosome trafficking [1].  The microtubule plus-end protein CLIP-170 (also known as CLIP1) is a direct AMPK substrate[3].
- mTORC1: levels 0-1. Serine/threonine-protein kinase mTOR [1,2]. The mTOR complex 1 (MTORC1) belongs to a family of phosphatidylinositol kinase-related kinases.  These kinases mediate cellular responses to stresses such as DNA damage and nutrient deprivation.  MTORC1 acts as the target for the cell-cycle arrest and immunosuppressive effects of the FKBP12-rapamycin complex [1]. Activated PKB regulates the mTORC1 [3].
- SHC_GRB2_mSOS: levels 0-1. Complex involving SHC, GRB2 and mSOS. The main MAPK pathway activated by the GM CSF receptor is the MEK/ERK pathway.  The recruitment of mSOS to the SHC GRB2 complex enables mSOS to catalyze RAS activation [1].
- RAS: levels 0-1. GTPase KRas [1].  Ras proteins bind GDP,GTP and possess intrinsic GTPase activity) [1].  The main MAPK pathway activated by the GM CSF receptor is the MEK/ERK pathway. The recruitment of mSOS to the SHC GRB2 complex enables mSOS to catalyze RAS activation. Formation of active GTP bound RAS from inactive GDP bound RAS leads to the successive activation of RAF, MEK, and ERK [2].
- RAF: levels 0-1. RAF proto-oncogene serine, threonine-protein kinase [1].  RAF acts as a regulatory link between the membrane-associated Ras GTPases and the MAPK ERK cascade, and  functions as a switch determining cell fate decisions including proliferation, differentiation, apoptosis, survival and oncogenic transformation [2].
- ERK: levels 0-1. Mitogen-activated protein kinase 3 [1].  ERK acts as an essential component of the MAP kinase signal transduction pathway. MAPK1/ERK2 and MAPK3/ERK1 are the 2 MAPKs which play an important role in the MAPK/ERK cascade.  DUSP6 Inactivates MAP kinases, with a specificity for the ERK family [2,3].
- JUN: levels 0-1. Proto-oncogene c-Jun [1]. Nuclear phosphoprotein which to gether with FOS forms AP-1 complex.  In response to growth factors, ERK-1/2, c-Jun NH2-terminal kinase 1 (JNK-1), and p38 are activated [2].
- JNK: levels 0-1. Jun N-Terminal Kinase. Extracellular stimuli such as proinflammatory cytokines or physical stress stimulate the stress-activated protein kinase/c-Jun N-terminal kinase (SAP/JNK) signaling pathway [1].  Raf and MAPK (ERK) are not the only downstream targets of K-ras, the small GTP-binding proteins Rac and Rho, and the stress-activated protein kinase pathway (also referred to as the c-jun N-terminal kinase (JNK) pathway) [2,3]
- TAU: levels 0-1. Microtubule-associated protein tau [1,2]. Promotes microtubule assembly and stability, and might be involved in the establishment and maintenance of neuronal polarity. The C-terminus binds axonal microtubules while the N-terminus binds neural plasma membrane components, suggesting that tau functions as a linker protein between both [1].  ERK regulated TAU phosphorylation [3].
- CPLA2: levels 0-1. Cytosolic phospholipase A2. Has primarily calcium-dependent phospholipase and lysophospholipase activities, with a major role in membrane lipid remodeling and biosynthesis of lipid mediators of the inflammatory response [1,2].  CPLA2 (PLA2G4) is downregulated when ERk is inhactive [3].
- FLT3: levels 0-1. Receptor-type tyrosine-protein kinase FLT3 [1].  FLT3 acts as cell-surface receptor for the cytokine FLT3LG and regulates differentiation, proliferation and survival of hematopoietic progenitor cells and of dendritic cells.  PU1 directly regulated Flt3 expression in DCs and their precursors in a dose-dependent manner [2].
- GSK3B: levels 0-1. Glycogen synthase kinase-3 beta [1].  GSK3B is negatively regulated by AKT dependent phosphorylation and is  required to avoid human monocyte to macrophage differentiationin monocyte derived DC differentiation cultures [2].
- IKK: levels 0-1. GM CSF induced canonical NFkB activation is scrucial to ensure differentiation and survival of DC precursors [1].
- JAK3: levels 0-1. Tyrosine-protein kinase JAK3 [1].  JAK3 mediates essential signaling events in both innate and adaptive immunity. The IL4 receptor (IL4R) signals the activation of the JAK3-STAT6 pathway through its common gamma chain, which leads to the development of immature DCs [2].
- JAK1: levels 0-1. Tyrosine-protein kinase JAK1 [1] IL4R signal transduction is initiated by receptor-associated kinases, i.e. a member of JAK family, including JAK1 [2].
- SHP1: levels 0-1. Tyrosine-protein phosphatase non-receptor type 6 [1].  SHP1 modulates signaling by tyrosine phosphorylated cell surface receptors such as KIT and the EGF receptor/EGFR.  The SH2 region interacts with other cellular components to modulate its own phosphatase activity against interacting substrates. LncDC promotes STAT3 phosphorylation via inhibiting the action of Src homology region 2 domain containing phosphatase 1 (SHP1) [2].
- CIITA: levels 0-1. MHC class II transactivator [1].  CIITA is essential for transcriptional activity of the HLA class II promoter, via the proximal promoter. No DNA binding of in vitro translated CIITA was detected. It may act in a coactivator-like fashion through protein-protein interactions by contacting factors binding to the proximal MHC class II promoter, to elements of the transcription machinery, or both [1].   STAT5 promotes the expression of MHC class II transactivatorprotein (CIITA), which is essential for proper transcription of the MHC class II promoter [2].
- ITGAX: levels 0-1. Integrin alpha-X [1].  ITGAX is a receptor for fibrinogen and a moDC marker [2,3,5,6]. It mediates cell-cell interaction during inflammatory responses. It is especially important for monocyte adhesion and chemotaxis. PU.1 transactivates the Itgax promoter via direct binding to the cis element on the gene in DCs and through gene regulation of a partner molecule, IRF4, which transactivates the Itgax gene in a synergistic manner with PU.1 [4]. Using matrix-scan, we predicted binding sites for IRF4, PU.1 and PRDM1, in the regulatory region, annotated with chromHMM in this study, of the ITGAX codin
- LnC_DC: levels 0-1. Long non coding RNA espressed in DCs [1,2].  This lncRNA lncDC regulates differentiation of dendritic cells (DCs), the most potent antigen-presenting cells of the immune system  [1]. lncDC binds directly to STAT3 in the cytoplasm, which promoted STAT3 phosphorylation on tyrosine705 by preventing STAT3 binding to and dephosphorylation by SHP1 [3]. PU.1 directs lncDC expression in human cDCs [4]. Using matrix-scan, we predicted binding sites for IRF4, and STAT5 in the regulatory region, annotated with chromHMM in this study, of the LnC-DC gene.
- IL4_gene: levels 0-1. Gene encoding Interleukin-4 [1]. IL4 gene is regulated by STAT6 [2].
- DUOX1: levels 0-1. Dual oxidase 1 [1].  DUOX1 generates hydrogen peroxide which is required for the activity of thyroid peroxidase/TPO and lactoperoxidase/LPO [1].   STAT6 did interacts specifically with DC-specific genes like DUOX1 and SLAMF1 in DC differentiation [2].  Using matrix-scan, we predicted binding sites for IRF4, and Pu.1 in the regulatory region, annotated with chromHMM in this study, of the DUOX1 coding gene.
- SLAMF1: levels 0-1. Signaling lymphocytic activation molecule [1].  SLAM receptors triggered by homo- or heterotypic cell-cell interactions are modulating the activation and differentiation of a wide variety of immune cells and are involved in the regulation and interconnection of both innate and adaptive immune response [1].  STAT6 did interacts specifically with DC-specific genes like DUOX1 and SLAMF1 in DC differentiation [2]. Number of TFs such as IRF4, STAT6, could bind to SLAMF1 promoter and regulate its activity [3]. Using matrix-scan, we predicted binding sites for IRF4, and ELK4, in the regulatory region
- MAOA: levels 0-1. Amine oxidase [flavin-containing] A  [1].  MAOA catalyzes the oxidative deamination of biogenic and xenobiotic amines and has important functions in the metabolism of neuroactive and vasoactive amines in the central nervous system and peripheral tissues [1].  The IL4/,Jak1/Stat3/Stat6 cascade regulates the expression of critical inflammatory genes, including ALOX15, monoamine oxidase A (MAOA), and the scavenger receptor CD36 [2]. Using matrix-scan, we predicted binding sites for STAT6, and PU.1in the regulatory region, annotated with chromHMM in this study, of the MAOA coding gene.

This is Karen_MoDC_25Jan2021 (GINsim logical model, repository sybila/biodivine-boolean-models).

Publication: PMID 8145033

Sallusto and Lazavecchia (1994) describe for the first time a protocol enabling the differentiate human monocytes into dendritic cells (moDC)  in vitro, in the presence of granulocyte macrophage colony stimulating factor (CSF2) and interleukin 4 (IL4) [1].
This model integrates current data on the signaling pathways involved in this differentiation process, together with relevant transcription factor ChIP-seq data
In particular, we consider novel putative regulatory interactions based on the analysis of target gene promoters, using the tool matrix-scan from the RSAT software suite [2] and selected  transcriptional factor binding profiles from the JASPAR database [3] (part 1 of 2)